Curated chemical-gene interactions, Comparative Toxicogenomics Database (part 1 of 2)
Organism: Danio rerio

The compound results in decreased expression of mRNA:
- apex1, baxa, casp9, creb1a, mlh1, ogg1 (PMID 39826661)
- dgat1a, fasn, gpx4b, stat3 (PMID 39988223)
- abcc1 (PMID 32470611)

The compound results in increased expression of mRNA:
- cd36, cpt1aa, hmox1a, mgst2, mttp, nfe2l2a, pparg (PMID 39988223)
- bcl2a, brca2, msh6 (PMID 39826661)
- sod2 (PMID 39603049)

The compound results in decreased expression of protein:
- abcc1 (PMID 32470611)
- cpt1aa (PMID 39988223)

The compound affects the activity of protein:
- abcc1 (PMID 32470611)

The compound results in increased cleavage of protein:
- casp3a (PMID 32470611)

The compound affects the expression of mRNA:
- mgst3b (PMID 39988223)

Interactions in context:
- Adenosine Triphosphate inhibits the reaction [the compound results in decreased expression of ABCC1 mRNA] (PMID 32470611)
- the compound promotes the reaction [Adenosine Triphosphate binds to ABCC1 protein] (PMID 32470611)
- Buthionine Sulfoximine affects the reaction [the compound affects the activity of ABCC1 protein] (PMID 32470611)
- Buthionine Sulfoximine promotes the reaction [the compound promotes the reaction [Adenosine Triphosphate binds to ABCC1 protein]] (PMID 32470611)
- Buthionine Sulfoximine promotes the reaction [the compound results in decreased expression of ABCC1 mRNA] (PMID 32470611)
- Dinitrochlorobenzene inhibits the reaction [the compound results in decreased expression of ABCC1 mRNA] (PMID 32470611)
- Glutathione affects the reaction [the compound affects the activity of ABCC1 protein] (PMID 32470611)
- Glutathione promotes the reaction [the compound results in decreased expression of ABCC1 mRNA] (PMID 32470611)
- Chromium promotes the reaction [the compound results in decreased expression of APEX1 mRNA] (PMID 39826661)
- [sodium arsenite results in increased abundance of the compound] which results in increased expression of ARFGAP1 mRNA (PMID 33147493)
- [sodium arsenite results in increased abundance of the compound] which results in increased expression of ATF6 mRNA (PMID 33147493)
- [the compound co-treated with Chromium] results in decreased expression of BAX mRNA (PMID 39826661)
- the compound inhibits the reaction [Chromium results in increased expression of BCL2A mRNA] (PMID 39826661)
- Chromium inhibits the reaction [the compound results in increased expression of BCL2A mRNA] (PMID 39826661)
- [arsenite results in increased abundance of the compound] which results in decreased expression of BDNF mRNA (PMID 32277946)
- [arsenite results in increased abundance of the compound] which results in increased methylation of BDNF promoter (PMID 32277946)
- the compound inhibits the reaction [Chromium results in increased expression of BRCA2 mRNA] (PMID 39826661)
- Chromium inhibits the reaction [the compound results in increased expression of BRCA2 mRNA] (PMID 39826661)
- [the compound Trioxide results in increased abundance of the compound] affects the reaction [[potassium chromate(VI) results in increased abundance of Chromium] which affects the activity of CAT protein] (PMID 38402821)
- [[the compound Trioxide results in increased abundance of the compound] co-treated with [Sodium Fluoride results in increased abundance of Fluorides]] results in increased activity of CAT protein (PMID 31195325)
- [the compound Trioxide results in increased abundance of the compound] which affects the activity of CAT protein (PMID 38402821)
- [the compound Trioxide results in increased abundance of the compound] which results in increased activity of CAT protein (PMID 31195325)
- [[Polystyrenes results in increased abundance of Microplastics analog] which co-treated with the compound] results in increased expression of CAT mRNA (PMID 39603049)
- [potassium chromate(VI) results in increased abundance of Chromium] affects the reaction [[the compound Trioxide results in increased abundance of the compound] which affects the activity of CAT protein] (PMID 38402821)
- [the compound co-treated with Lead] results in increased expression of CD36 mRNA (PMID 39988223)
- [sodium arsenite results in increased abundance of the compound] which results in decreased expression of CHAC1 mRNA (PMID 33147493)
- [sodium arsenite results in increased abundance of the compound] which results in increased expression of COPS5 mRNA (PMID 33147493)
- [the compound co-treated with Lead] results in decreased expression of CPT1A protein (PMID 39988223)
- [the compound co-treated with Lead] affects the expression of CPT1AA mRNA (PMID 39988223)
- the compound promotes the reaction [Chromium results in decreased expression of CREB1A mRNA] (PMID 39826661)
- Chromium promotes the reaction [the compound results in decreased expression of CREB1A mRNA] (PMID 39826661)
- [sodium arsenite results in increased abundance of the compound] which results in decreased expression of CREB3L1 mRNA (PMID 33147493)
- [sodium arsenite results in increased abundance of the compound] which results in increased expression of CTSD mRNA (PMID 33147493)
- [sodium arsenite results in increased abundance of the compound] which results in decreased expression of CYP19A1A mRNA (PMID 38668525)
- [sodium arsenite results in increased abundance of the compound] which results in decreased expression of CYP19A1B mRNA (PMID 38668525)
- [the compound Trioxide results in increased abundance of the compound] affects the reaction [[potassium chromate(VI) results in increased abundance of Chromium] which results in decreased expression of CYP1A mRNA] (PMID 38402821)
- [the compound Trioxide results in increased abundance of the compound] which results in decreased expression of CYP1A mRNA (PMID 38402821)
- [potassium chromate(VI) results in increased abundance of Chromium] affects the reaction [[the compound Trioxide results in increased abundance of the compound] which results in decreased expression of CYP1A mRNA] (PMID 38402821)
- [sodium arsenite results in increased abundance of the compound] which results in increased expression of DAXX mRNA (PMID 33147493)
- [sodium arsenite results in increased abundance of the compound] which results in increased expression of DDIT3 mRNA (PMID 33147493)
- [sodium arsenite results in increased abundance of the compound] which results in increased expression of DERL1 mRNA (PMID 33147493)
- [the compound co-treated with Lead] affects the expression of DGAT1A mRNA (PMID 39988223)
- [sodium arsenite results in increased abundance of the compound] which results in increased expression of DNAJB12A mRNA (PMID 33147493)
- [sodium arsenite results in increased abundance of the compound] which results in increased expression of DNAJC10 mRNA (PMID 33147493)
- [sodium arsenite results in increased abundance of the compound] which results in decreased expression of ECPAS mRNA (PMID 33147493)
- [sodium arsenite results in increased abundance of the compound] which results in increased expression of EDEM1 mRNA (PMID 33147493)
- [sodium arsenite results in increased abundance of the compound] which results in decreased expression of EGR1 mRNA (PMID 38461670)
- [sodium arsenite results in increased abundance of the compound] which results in decreased expression of EGR2A mRNA (PMID 38461670)
- [sodium arsenite results in increased abundance of the compound] which results in decreased expression of EGR3 mRNA (PMID 38461670)
- [sodium arsenite results in increased abundance of the compound] which results in decreased expression of EP300B mRNA (PMID 33147493)
- [sodium arsenite results in increased abundance of the compound] which results in decreased expression of EPGN mRNA (PMID 38461670)
- [sodium arsenite results in increased abundance of the compound] which results in increased expression of ERO1A mRNA (PMID 33147493)
- [sodium arsenite results in increased abundance of the compound] which results in decreased expression of ESR1 mRNA (PMID 38668525)
- [sodium arsenite results in increased abundance of the compound] which results in decreased expression of EXTL3 mRNA (PMID 33147493)
- [the compound co-treated with Lead] results in decreased expression of FASN protein (PMID 39988223)
- [sodium arsenite results in increased abundance of the compound] which results in decreased expression of FLOT1A mRNA (PMID 33147493)
- [sodium arsenite results in increased abundance of the compound] which results in decreased expression of FOSAB mRNA (PMID 38461670)
- [sodium arsenite results in increased abundance of the compound] which results in decreased expression of FSHB mRNA (PMID 38668525)
- [sodium arsenite results in increased abundance of the compound] which results in decreased expression of FSHR mRNA (PMID 38668525)
- [Copper co-treated with the compound co-treated with Nickel co-treated with Manganese co-treated with Cadmium] results in increased expression of GATA4 mRNA (PMID 37418944)
- [sodium arsenite results in increased abundance of the compound] which results in increased expression of GET3 mRNA (PMID 33147493)
- [sodium arsenite results in increased abundance of the compound] which results in decreased expression of GNRH2 mRNA (PMID 38668525)
- [sodium arsenite results in increased abundance of the compound] which results in decreased expression of GNRH3 mRNA (PMID 38668525)
- [[the compound Trioxide results in increased abundance of the compound] co-treated with [Sodium Fluoride results in increased abundance of Fluorides]] results in increased expression of GPX1A mRNA (PMID 31195325)
- [the compound Trioxide results in increased abundance of the compound] which affects the expression of GPX1A mRNA (PMID 31195325)
- [[Polystyrenes results in increased abundance of Microplastics analog] which co-treated with the compound] results in increased expression of GPX1A mRNA (PMID 39603049)
- [sodium arsenite results in increased abundance of the compound] which results in increased expression of GSR mRNA (PMID 33147493)
- [sodium arsenite results in increased abundance of the compound] which results in increased expression of GSTP1 mRNA (PMID 33147493)
- [sodium arsenite results in increased abundance of the compound] which results in increased expression of GSTP2 mRNA (PMID 33147493)
- [the compound co-treated with Lead] results in decreased expression of HMGCRA mRNA (PMID 39988223)
- [the compound co-treated with Lead] results in increased expression of HMOX1A mRNA (PMID 39988223)
- [the compound Trioxide results in increased abundance of the compound] affects the reaction [[potassium chromate(VI) results in increased abundance of Chromium] which affects the expression of HMOX1A mRNA] (PMID 38402821)
- [the compound Trioxide results in increased abundance of the compound] which results in increased expression of HMOX1A mRNA (PMID 38402821)
- [potassium chromate(VI) results in increased abundance of Chromium] affects the reaction [[the compound Trioxide results in increased abundance of the compound] which results in increased expression of HMOX1A mRNA] (PMID 38402821)
- [sodium arsenite results in increased abundance of the compound] which results in decreased expression of HSD17B3 mRNA (PMID 38668525)
- [sodium arsenite results in increased abundance of the compound] which results in increased expression of HSP70.3 mRNA (PMID 33147493)
- [sodium arsenite results in increased abundance of the compound] which results in increased expression of HSP90B1 mRNA (PMID 33147493)
- [sodium arsenite results in increased abundance of the compound] which results in increased expression of HSPA5 mRNA (PMID 33147493)
- [sodium arsenite results in increased abundance of the compound] which results in increased expression of HSPE1 mRNA (PMID 33147493)
- [sodium arsenite results in increased abundance of the compound] which results in increased expression of HSPH1 mRNA (PMID 33147493)
- [Polystyrenes results in increased abundance of Microplastics analog] promotes the reaction [[sodium arsenite results in increased abundance of the compound] which results in increased expression of HTR1AA mRNA] (PMID 38135083)
- [sodium arsenite results in increased abundance of the compound] which results in increased expression of HTR1AA mRNA (PMID 38135083)
- [Polystyrenes results in increased abundance of Microplastics analog] promotes the reaction [[sodium arsenite results in increased abundance of the compound] which results in increased expression of HTR1AB mRNA] (PMID 38135083)
- [sodium arsenite results in increased abundance of the compound] which results in increased expression of HTR1AB mRNA (PMID 38135083)
- [Polystyrenes results in increased abundance of Microplastics analog] promotes the reaction [[sodium arsenite results in increased abundance of the compound] which results in decreased expression of HTR1B mRNA] (PMID 38135083)
- [sodium arsenite results in increased abundance of the compound] promotes the reaction [[Polystyrenes results in increased abundance of Microplastics analog] which results in decreased expression of HTR1B mRNA] (PMID 38135083)
- [sodium arsenite results in increased abundance of the compound] which results in decreased expression of HTR1B mRNA (PMID 38135083)
- [Polystyrenes results in increased abundance of Microplastics analog] promotes the reaction [[sodium arsenite results in increased abundance of the compound] which results in increased expression of HTR2C mRNA] (PMID 38135083)
- [sodium arsenite results in increased abundance of the compound] promotes the reaction [[Polystyrenes results in increased abundance of Microplastics analog] which results in increased expression of HTR2C mRNA] (PMID 38135083)
- [sodium arsenite results in increased abundance of the compound] which results in increased expression of HTR2C mRNA (PMID 38135083)
- [[sodium arsenite results in increased abundance of the compound] co-treated with [Polystyrenes results in increased abundance of Microplastics analog]] results in decreased expression of HTR4 mRNA (PMID 38135083)
- [sodium arsenite results in increased abundance of the compound] which results in increased expression of HYOU1 mRNA (PMID 33147493)
- [sodium arsenite results in increased abundance of the compound] which results in decreased expression of IER2B mRNA (PMID 38461670)
- [sodium arsenite results in increased abundance of the compound] which results in decreased expression of JDP2B mRNA (PMID 38461670)
- [sodium arsenite results in increased abundance of the compound] which results in decreased expression of JUNBB mRNA (PMID 38461670)
- [sodium arsenite results in increased abundance of the compound] which results in decreased expression of JUND mRNA (PMID 38461670)
- [Copper co-treated with the compound co-treated with Nickel co-treated with Manganese co-treated with Cadmium] results in increased expression of KCNH2A mRNA (PMID 37418944)
- [Copper co-treated with the compound co-treated with Nickel co-treated with Manganese co-treated with Cadmium] results in increased expression of KCNH6B mRNA (PMID 37418944)
- [Copper co-treated with the compound co-treated with Nickel co-treated with Manganese co-treated with Cadmium] results in decreased expression of KCNQ1 mRNA (PMID 37418944)
- [the compound Trioxide results in increased abundance of the compound] affects the reaction [[potassium chromate(VI) results in increased abundance of Chromium] which results in decreased expression of KEAP1A mRNA] (PMID 38402821)
- [[the compound Trioxide results in increased abundance of the compound] co-treated with [Sodium Fluoride results in increased abundance of Fluorides]] results in decreased expression of KEAP1A mRNA (PMID 31195325)
- [the compound Trioxide results in increased abundance of the compound] which results in decreased expression of KEAP1A mRNA (PMID 31195325, 38402821)
- [potassium chromate(VI) results in increased abundance of Chromium] affects the reaction [[the compound Trioxide results in increased abundance of the compound] which results in decreased expression of KEAP1A mRNA] (PMID 38402821)
- [sodium arsenite results in increased abundance of the compound] which results in decreased expression of LHB mRNA (PMID 38668525)
- [sodium arsenite results in increased abundance of the compound] which results in decreased expression of LHCGR mRNA (PMID 38668525)
- [sodium arsenite results in increased abundance of the compound] which results in increased expression of LMNA mRNA (PMID 33147493)
- [the compound co-treated with Lead] results in increased expression of LPLA mRNA (PMID 39988223)
- [Polystyrenes results in increased abundance of Microplastics analog] promotes the reaction [[sodium arsenite results in increased abundance of the compound] which results in decreased activity of MAO protein] (PMID 38135083)
- [Polystyrenes results in increased abundance of Microplastics analog] promotes the reaction [[sodium arsenite results in increased abundance of the compound] which results in decreased expression of MAO mRNA] (PMID 38135083)
- [sodium arsenite results in increased abundance of the compound] promotes the reaction [[Polystyrenes results in increased abundance of Microplastics analog] which results in decreased expression of MAO mRNA] (PMID 38135083)
- [sodium arsenite results in increased abundance of the compound] which results in decreased activity of MAO protein (PMID 38135083)
- [sodium arsenite results in increased abundance of the compound] which results in decreased expression of MAO mRNA (PMID 38135083)
- [the compound co-treated with Lead] results in increased expression of MGST2 mRNA (PMID 39988223)
- [the compound co-treated with Lead] results in increased expression of MGST3B mRNA (PMID 39988223)
- [sodium arsenite results in increased abundance of the compound] which results in increased expression of MGST3B mRNA (PMID 33147493)
- the compound promotes the reaction [Chromium results in decreased expression of MLH1 mRNA] (PMID 39826661)
- Chromium promotes the reaction [the compound results in decreased expression of MLH1 mRNA] (PMID 39826661)
- the compound inhibits the reaction [Chromium results in increased expression of MSH2 mRNA] (PMID 39826661)
- the compound inhibits the reaction [Chromium results in increased expression of MSH6 mRNA] (PMID 39826661)
- Chromium inhibits the reaction [the compound results in increased expression of MSH6 mRNA] (PMID 39826661)
- [Copper co-treated with the compound co-treated with Nickel co-treated with Manganese co-treated with Cadmium] results in increased expression of MYH6 mRNA (PMID 37418944)
- [the compound co-treated with Lead] results in increased expression of NFE2L2A mRNA (PMID 39988223)
- [[the compound Trioxide results in increased abundance of the compound] co-treated with [Sodium Fluoride results in increased abundance of Fluorides]] affects the expression of NFE2L2A mRNA (PMID 31195325)
- [[the compound Trioxide results in increased abundance of the compound] co-treated with [Sodium Fluoride results in increased abundance of Fluorides]] affects the expression of NFE2L2A protein (PMID 31195325)
- [the compound Trioxide results in increased abundance of the compound] promotes the reaction [[potassium chromate(VI) results in increased abundance of Chromium] which results in increased expression of NFE2L2A mRNA] (PMID 38402821)
- [the compound Trioxide results in increased abundance of the compound] which affects the expression of and affects the localization of NFE2L2A protein (PMID 31195325)
- [the compound Trioxide results in increased abundance of the compound] which results in increased expression of NFE2L2A mRNA (PMID 31195325, 38402821)
- [potassium chromate(VI) results in increased abundance of Chromium] promotes the reaction [[the compound Trioxide results in increased abundance of the compound] which results in increased expression of NFE2L2A mRNA] (PMID 38402821)
- [sodium arsenite results in increased abundance of the compound] which results in decreased expression of NFE2L2A mRNA (PMID 33147493)
- [sodium arsenite results in increased abundance of the compound] which results in decreased expression of NIBAN1B mRNA (PMID 33147493)
- [Copper co-treated with the compound co-treated with Nickel co-treated with Manganese co-treated with Cadmium] results in increased expression of NKX2.5 mRNA (PMID 37418944)
- [Copper co-treated with the compound co-treated with Nickel co-treated with Manganese co-treated with Cadmium] results in increased expression of NPPA mRNA (PMID 37418944)
- [the compound Trioxide results in increased abundance of the compound] affects the reaction [[potassium chromate(VI) results in increased abundance of Chromium] which results in increased expression of NQO1 mRNA] (PMID 38402821)
- [[the compound Trioxide results in increased abundance of the compound] co-treated with [Sodium Fluoride results in increased abundance of Fluorides]] affects the expression of NQO1 mRNA (PMID 31195325)
- [the compound Trioxide results in increased abundance of the compound] which results in increased expression of NQO1 mRNA (PMID 31195325, 38402821)
- [potassium chromate(VI) results in increased abundance of Chromium] affects the reaction [[the compound Trioxide results in increased abundance of the compound] which results in increased expression of NQO1 mRNA] (PMID 38402821)
- [[potassium chromate(VI) results in increased abundance of Chromium] co-treated with [the compound Trioxide results in increased abundance of the compound]] results in increased expression of NQO1 protein (PMID 38402821)
- [the compound co-treated with Lead] results in increased expression of NR1H3 mRNA (PMID 39988223)
- [sodium arsenite results in increased abundance of the compound] which results in decreased expression of NR5A2 mRNA (PMID 38668525)
- the compound promotes the reaction [Chromium results in decreased expression of OGG1 mRNA] (PMID 39826661)
- Chromium promotes the reaction [the compound results in decreased expression of OGG1 mRNA] (PMID 39826661)
- [sodium arsenite results in increased abundance of the compound] which results in decreased expression of P4HB mRNA (PMID 33147493)
- [sodium arsenite results in increased abundance of the compound] which results in increased expression of PDIA4 mRNA (PMID 33147493)
- [sodium arsenite results in increased abundance of the compound] which results in increased expression of PGD mRNA (PMID 33147493)
- [sodium arsenite results in increased abundance of the compound] which results in decreased expression of PIK3R1 mRNA (PMID 33147493)
- [the compound co-treated with Lead] results in increased expression of PNPLA2 mRNA (PMID 39988223)
- the compound inhibits the reaction [Chromium results in increased expression of POLB mRNA] (PMID 39826661)
- [the compound co-treated with Lead] results in increased expression of PPARG mRNA (PMID 39988223)
- [sodium arsenite results in increased abundance of the compound] which results in increased expression of PRDX1 mRNA (PMID 33147493)
- [sodium arsenite results in increased abundance of the compound] which results in increased expression of RCN3 mRNA (PMID 33147493)
- [Copper co-treated with the compound co-treated with Nickel co-treated with Manganese co-treated with Cadmium] results in decreased expression of SCN5LAB mRNA (PMID 37418944)
- [sodium arsenite results in increased abundance of the compound] which results in increased expression of SDF2 mRNA (PMID 33147493)
- [sodium arsenite results in increased abundance of the compound] which results in decreased expression of SEC61A1B mRNA (PMID 33147493)
- [sodium arsenite results in increased abundance of the compound] which results in decreased expression of SOCS3A mRNA (PMID 38461670)
- [[the compound Trioxide results in increased abundance of the compound] co-treated with [Sodium Fluoride results in increased abundance of Fluorides]] affects the expression of SOD1 mRNA (PMID 31195325)
- [the compound Trioxide results in increased abundance of the compound] which results in decreased expression of SOD1 mRNA (PMID 31195325)
- [[Polystyrenes results in increased abundance of Microplastics analog] which co-treated with the compound] results in increased expression of SOD1 mRNA (PMID 39603049)
- [the compound Trioxide results in increased abundance of the compound] affects the reaction [[potassium chromate(VI) results in increased abundance of Chromium] which results in increased expression of SOD2 mRNA] (PMID 38402821)
- [[the compound Trioxide results in increased abundance of the compound] co-treated with [Sodium Fluoride results in increased abundance of Fluorides]] results in decreased expression of SOD2 mRNA (PMID 31195325)
- [the compound Trioxide results in increased abundance of the compound] which affects the expression of SOD2 mRNA (PMID 31195325)
- [the compound Trioxide results in increased abundance of the compound] which results in increased expression of SOD2 mRNA (PMID 38402821)
- [Polystyrenes results in increased abundance of Microplastics analog] promotes the reaction [the compound results in increased expression of SOD2 mRNA] (PMID 39603049)
- [potassium chromate(VI) results in increased abundance of Chromium] affects the reaction [[the compound Trioxide results in increased abundance of the compound] which results in increased expression of SOD2 mRNA] (PMID 38402821)
- [sodium arsenite results in increased abundance of the compound] which results in decreased expression of SP8A mRNA (PMID 38461670)
- [sodium arsenite results in increased abundance of the compound] which results in increased expression of SQOR mRNA (PMID 33147493)
- [sodium arsenite results in increased abundance of the compound] which results in decreased expression of STX11B.1 mRNA (PMID 38461670)
- [Copper co-treated with the compound co-treated with Nickel co-treated with Manganese co-treated with Cadmium] results in increased expression of TBX20 mRNA (PMID 37418944)
- [sodium arsenite results in increased abundance of the compound] which results in decreased expression of THBS4B mRNA (PMID 33147493)
- the compound inhibits the reaction [Chromium results in increased expression of TP53 mRNA] (PMID 39826661)
- [sodium arsenite results in increased abundance of the compound] which results in increased expression of TP53 mRNA (PMID 33147493)
- [Polystyrenes results in increased abundance of Microplastics analog] promotes the reaction [[sodium arsenite results in increased abundance of the compound] which results in decreased expression of TPH1A mRNA] (PMID 38135083)
- [sodium arsenite results in increased abundance of the compound] promotes the reaction [[Polystyrenes results in increased abundance of Microplastics analog] which results in decreased expression of TPH1A mRNA] (PMID 38135083)
- [sodium arsenite results in increased abundance of the compound] which results in decreased expression of TPH1A mRNA (PMID 38135083)
- [Polystyrenes results in increased abundance of Microplastics analog] promotes the reaction [[sodium arsenite results in increased abundance of the compound] which results in decreased expression of TPH1B mRNA] (PMID 38135083)
- [sodium arsenite results in increased abundance of the compound] promotes the reaction [[Polystyrenes results in increased abundance of Microplastics analog] which results in decreased expression of TPH1B mRNA] (PMID 38135083)
- [sodium arsenite results in increased abundance of the compound] which results in decreased expression of TPH1B mRNA (PMID 38135083)
- [Polystyrenes results in increased abundance of Microplastics analog] promotes the reaction [[sodium arsenite results in increased abundance of the compound] which results in decreased expression of TPH2 mRNA] (PMID 38135083)
- [sodium arsenite results in increased abundance of the compound] promotes the reaction [[Polystyrenes results in increased abundance of Microplastics analog] which results in decreased expression of TPH2 mRNA] (PMID 38135083)
- [sodium arsenite results in increased abundance of the compound] which results in decreased expression of TPH2 mRNA (PMID 38135083)
- [the compound Trioxide results in increased abundance of the compound] which results in increased expression of TXN mRNA (PMID 31310794)
- [sodium arsenite results in increased abundance of the compound] which results in increased expression of TXN mRNA (PMID 33147493)
- [sodium arsenite results in increased abundance of the compound] which results in increased expression of UBE2J2 mRNA (PMID 33147493)
- [sodium arsenite results in increased abundance of the compound] which results in increased expression of UBE4B mRNA (PMID 33147493)
- [sodium arsenite results in increased abundance of the compound] which results in increased expression of VCP mRNA (PMID 33147493)
- [sodium arsenite results in increased abundance of the compound] which affects the expression of VTG1 mRNA (PMID 38668525)
- [sodium arsenite results in increased abundance of the compound] which results in increased expression of YIF1A mRNA (PMID 33147493)

Effects on cell and tissue processes:
- the compound results in increased apoptosome assembly, in Hepatocytes, Cells, Cultured, Cytosol (PMID 32470611)
- Dinitrochlorobenzene inhibits the reaction [the compound results in increased apoptosome assembly], in Hepatocytes, Cells, Cultured, Cytosol (PMID 32470611)

Compound: Arsenic (MeSH D001151)
